Pafah1b1: innate immunity interactions
Curated in InnateDB. Organism: Mus musculus.

- Zfp322a interacts with Pafah1b1 (physical association; Pafah1b1 dna). chromatin immunoprecipitation array, embryonic stem cell line, PMID 24550733